4-(3-(2-propyl-3-hydroxy-4-acetyl)phenoxy)propyloxyphenoxy acetic acid
Homo sapiens, Comparative Toxicogenomics Database, MeSH C520164

4-(3-(2-propyl-3-hydroxy-4-acetyl)phenoxy)propyloxyphenoxy acetic acid binds to protein:
- PPARA, PPARD, PPARG (PMID 11779144)

4-(3-(2-propyl-3-hydroxy-4-acetyl)phenoxy)propyloxyphenoxy acetic acid results in increased phosphorylation of protein:
- AKT1, NOS3 (PMID 19906781)

4-(3-(2-propyl-3-hydroxy-4-acetyl)phenoxy)propyloxyphenoxy acetic acid results in increased expression of mRNA:
- FABP4 (PMID 15273253)
- VEGFA (PMID 18599600)

4-(3-(2-propyl-3-hydroxy-4-acetyl)phenoxy)propyloxyphenoxy acetic acid results in increased activity of protein:
- PPARD (PMID 17185614)
- PPARG (PMID 15273253)

4-(3-(2-propyl-3-hydroxy-4-acetyl)phenoxy)propyloxyphenoxy acetic acid results in increased expression of protein:
- VEGFA (PMID 18599600)

Interactions in context:
- 2-(4-morpholinyl)-8-phenyl-4H-1-benzopyran-4-one inhibits the reaction [4-(3-(2-propyl-3-hydroxy-4-acetyl)phenoxy)propyloxyphenoxy acetic acid results in increased phosphorylation of AKT1 protein] (PMID 19906781)
- GSK0660 inhibits the reaction [4-(3-(2-propyl-3-hydroxy-4-acetyl)phenoxy)propyloxyphenoxy acetic acid results in increased phosphorylation of AKT1 protein] (PMID 19906781)
- PPARD protein promotes the reaction [4-(3-(2-propyl-3-hydroxy-4-acetyl)phenoxy)propyloxyphenoxy acetic acid results in increased phosphorylation of AKT1 protein] (PMID 19906781)
- 2-(4-morpholinyl)-8-phenyl-4H-1-benzopyran-4-one inhibits the reaction [4-(3-(2-propyl-3-hydroxy-4-acetyl)phenoxy)propyloxyphenoxy acetic acid results in increased phosphorylation of NOS3 protein] (PMID 19906781)
- GSK0660 inhibits the reaction [4-(3-(2-propyl-3-hydroxy-4-acetyl)phenoxy)propyloxyphenoxy acetic acid results in increased phosphorylation of NOS3 protein] (PMID 19906781)
- PPARD protein promotes the reaction [4-(3-(2-propyl-3-hydroxy-4-acetyl)phenoxy)propyloxyphenoxy acetic acid results in increased phosphorylation of NOS3 protein] (PMID 19906781)
- 4-(3-(2-propyl-3-hydroxy-4-acetyl)phenoxy)propyloxyphenoxy acetic acid binds to and results in increased activity of PPARD protein (PMID 10585473, 24489787)
- SB 203580 inhibits the reaction [4-(3-(2-propyl-3-hydroxy-4-acetyl)phenoxy)propyloxyphenoxy acetic acid results in increased expression of VEGFA mRNA] (PMID 18599600)
- SB 203580 inhibits the reaction [4-(3-(2-propyl-3-hydroxy-4-acetyl)phenoxy)propyloxyphenoxy acetic acid results in increased expression of VEGFA protein] (PMID 18599600)
- U 0126 inhibits the reaction [4-(3-(2-propyl-3-hydroxy-4-acetyl)phenoxy)propyloxyphenoxy acetic acid results in increased expression of VEGFA mRNA] (PMID 18599600)
- U 0126 inhibits the reaction [4-(3-(2-propyl-3-hydroxy-4-acetyl)phenoxy)propyloxyphenoxy acetic acid results in increased expression of VEGFA protein] (PMID 18599600)
